One subsystem of iECIAI39_1322, a genome-scale metabolic model of Escherichia coli IAI39: 2 reactions and 4 genes.

- Penicillin G [extracellular space] ⇌ Penicillin G [periplasm]. Penicillin transport via outer membrane porin, encoded by phoE [ECIAI39_0410] or ompF [ECIAI39_2218] or ompN [ECIAI39_1697] or ompC [ECIAI39_2352].
- 6 Aminopenicillanic acid [extracellular space] ⇌ 6 Aminopenicillanic acid [periplasm]. 6 aminopenicillanic acid transport via outer membrane porin, encoded by phoE [ECIAI39_0410] or ompF [ECIAI39_2218] or ompN [ECIAI39_1697] or ompC [ECIAI39_2352].

Subsystem: penicillin breakdown